Relations of Homo sapiens ADAMTS12 in Comparative Toxicogenomics Database, through Pathway Commons
This database curates links between chemicals and genes. Its gene-to-gene pairs are inferred by rule, often only because both genes are linked to the same chemical, so the cited papers may not show a direct effect.

ADAMTS12 has its expression controlled by NOG [PMID 27188386]; TGFB1 [PMID 30165855].
ADAMTS12 is affected by (-)-epigallocatechin 3-gallate [PMID 22079256]; 17beta-estradiol [PMID 30165855]; 4,4'-sulfonyldiphenol [PMID 30616060]; Aflatoxin B2 alpha [PMID 30157460]; CGP 52608 [PMID 28238834]; Cuprizon [PMID 34122009]; N(alpha)-methyl-L-tryptophan [PMID 31054353]; Resveratrol [PMID 23557933]; aflatoxin B1 [PMID 27153756, 30157460]; amphotericin B [PMID 28534445]; benzo[a]pyrene [PMID 27901495, 32234424]; bisphenol A [PMID 28505145, 31601247]; clozapine [PMID 34122009]; dorsomorphin [PMID 27188386]; doxorubicin [PMID 29803840]; lead(0) [PMID 31636367]; malathion [PMID 37047231]; mercury dibromide [PMID 26272509, 27188386]; nickel sulfate [PMID 22714537]; paracetamol [PMID 22230336, 26690555, 33387578]; phenylmercury acetate [PMID 26272509, 27188386]; potassium chromate [PMID 22079256]; sodium arsenite [PMID 33939924, 34032870]; sunitinib [PMID 31533062]; triclosan [PMID 30510588].
ADAMTS12 is affected by valproic acid [PMID 23179753, 24935251, 26272509, 27188386].
ADAMTS12 is in a complex with CAPRIN1; RORA.